PDS5B: innate immunity interactions
Curated in InnateDB. Organism: Homo sapiens.

EED interacts with PDS5B (physical association). anti bait coimmunoprecipitation, epithelial cell, prostate gland, PMID 24457600; affinity chromatography technology, PMID 24457600
RNF2 interacts with PDS5B (physical association). anti bait coimmunoprecipitation, epithelial cell, prostate gland, PMID 24457600; affinity chromatography technology, PMID 24457600